L-arabinan degradation in Aspergillus terreus (strain NIH 2624 / FGSC A1156)

Class: Glycan metabolism

Member: Probable alpha-L-arabinofuranosidase A, gene abfA, UniProt Q0CTV2, EC 3.2.1.55
  Hydrolysis of terminal non-reducing alpha-L-arabinofuranoside residues in alpha-L-arabinosides.
  Location: Secreted
Member: Probable alpha-L-arabinofuranosidase B, gene abfB, UniProt Q0CEE5, EC 3.2.1.55
  Hydrolysis of terminal non-reducing alpha-L-arabinofuranoside residues in alpha-L-arabinosides.
  Location: Secreted
  Function: Alpha-L-arabinofuranosidase involved in the degradation of arabinoxylan, a major component of plant hemicellulose. Able to hydrolyze 1,5-, 1,3- and 1,2-alpha-linkages not only in L-arabinofuranosyl oligosaccharides, but also in polysaccharides containing terminal non-reducing L-arabinofuranoses in side chains, like L-arabinan, arabinogalactan and arabinoxylan (By similarity).
Member: Probable alpha-L-arabinofuranosidase C, gene abfC, UniProt Q0D1I6, EC 3.2.1.55
  Hydrolysis of terminal non-reducing alpha-L-arabinofuranoside residues in alpha-L-arabinosides.
  Location: Secreted
  Function: Alpha-L-arabinofuranosidase involved in the degradation of arabinoxylan, a major component of plant hemicellulose. Acts only on small linear 1,5-alpha-linked L-arabinofuranosyl oligosaccharides (By similarity).
Member: Probable arabinan endo-1,5-alpha-L-arabinosidase A, gene abnA, UniProt Q0CS14, EC 3.2.1.99
  Endohydrolysis of (1->5)-alpha-arabinofuranosidic linkages in (1->5)-arabinans.
  Location: Secreted
  Function: Endo-1,5-alpha-L-arabinanase involved in degradation of pectin. Its preferred substrate is linear 1,5-alpha-L-arabinan (By similarity).
Member: Probable arabinan endo-1,5-alpha-L-arabinosidase B, gene abnB, UniProt Q0CY27, EC 3.2.1.99
  Endohydrolysis of (1->5)-alpha-arabinofuranosidic linkages in (1->5)-arabinans.
  Location: Secreted
  Function: Endo-1,5-alpha-L-arabinanase involved in degradation of pectin. Its preferred substrate is linear 1,5-alpha-L-arabinan (By similarity).
Member: Probable arabinan endo-1,5-alpha-L-arabinosidase C, gene abnC, UniProt Q0CRJ6, EC 3.2.1.99
  Endohydrolysis of (1->5)-alpha-arabinofuranosidic linkages in (1->5)-arabinans.
  Location: Secreted
